# (Gal)1 (GlcNAc)1 (L4,6dxylHex)1
KEGG glycan G08170

## Properties
* Mass: 513.5
* Composition: (Gal)1 (GlcNAc)1 (L4,6dxylHex)1

## Cross-references
* CCSD
* GlyTouCan: G19170MD
* JCGGDB: JCGG-STR013780
